SPDYE3 (Homo sapiens): relations recorded in Comparative Toxicogenomics Database

SPDYE3 is affected by Lactic Acid [PMID 30851411]; PhIP [PMID 20816883]; benzo[a]pyrene [PMID 27901495]; bisphenol A [PMID 33670352]; doxorubicin [PMID 29803840]; silicon dioxide [PMID 25895662].